Pathway figure: Variations in epithelial organization can modulate levels of cellular response to a given morphogen
Paper: Epithelial-Mesenchymal Transition Drives Three-Dimensional Morphogenesis in Mammalian Early Development. Galym Ismagulov, et al. Front Cell Dev Biol. 2021;9:639244. PMC7905045, F3
Possible Homo sapiens genes, matched automatically to the figure's text: POLE, MMRN1

Caption: Variations in epithelial organization can modulate levels of cellular response to a given morphogen. During the epithelialization process, tight junctions act as impermeable seals that compartmentalize the apical and basolateral membranes of a cell. As a consequence, a morphogen present at the apical pole will not be able to reach receptors localized on the basolateral membrane, and vice-versa. Some receptors are known to be localized specifically to either the apical or basolateral plasma membranes, and variations in cell's epithelial organization will result in different levels of signaling pathway activation.
